Organism: Homo sapiens
Source: HumanCyc 17.1

Steps:
1. (3S)-2,3-epoxy-2,3-dihydrosqualene => lanosterol (EC 5.4.99.7)
   enzyme: lanosterol synthase, encoded by LSS; located in endoplasmic reticulum; evidence: experimental, PMID 14766201. Note: The IC50 for the inhibitor Ro 48-8071 was 8.0 nM for the recombinant enzyme and 6.5 nM for the human liver microsome activity. The KD for the recombinant enzyme was 140 nM [PMID 14766201]. Lanosterol synthase ((S)-2,3-epoxysqualene mutase) catalyzes the cyclization of (S)-2,3-oxidosqualene to form lanosterol during sterol biosynthesis. The crystal structure of this enzyme had been determined [PMID 15525992]. A human liver cDNA was expressed in Saccharomyces cerevisiae strain SMY8. It coded for a polypeptide of 732 amino acids, with a predicted molecular weight of 83 kDa. Its amino acid sequence was 83.3% identical to that of Rattus norvegicus. It also complemented an erg7 yeast strain SMY8 [PMID 7639730]. A cDNA was also expressed in the yeast Pichia pastoris and the enzyme was purified. The molecular weight was 80,000 Da by SDS-PAGE; 85,690 Da predicted from sequence; 85,700 Da by mass spectral analysis; and 86 kDa by sedimentation equilibrium analysis in a analytical ultracentrifuge. It was determined to be most active as a monomer [PMID 14766201].

Genes (1): LSS

The pathway described above is: lanosterol biosynthesis

Identifier: PWY-6132
Pathway class: Sterol Biosynthesis
Evidence: computational, experimental

Summary:
Sterols are ubiquitous components that play a key role in controlling fluidity and flexibility of their cell membranes. lanosterol is a tetracyclic triterpenoid, which is the compound from which all sterols are derived. Lanosterol is an intermediate in the synthesis of cholesterol and ergosterol, respectively. The enzyme that catalyzes the conversion of (3S)-2,3-epoxy-2,3-dihydrosqualene to lanosterol is lanosterol synthase, also known as 2,3-oxidosqualene-lanosterol cyclase. The polycyclization cascade of (3S)-2,3-epoxy-2,3-dihydrosqualene is one of the most complicated biochemical reactions catalyzed by a single protein. It leads to the formation of new carbon-carbon bonds with accurate regio- and stereochemical specificities [PMID 12120044].
